FANCE: pathway-derived functional interactions
Reactome functional interaction network. Organism: Homo sapiens.

- FANCE acts on [activation, same complex, shared input] FANCD2, FANCI.
- FANCE acts on [catalysis, same complex, shared input] RPS27A, UBA52, UBB, UBC.
- FANCE inhibits (-) and is acted on by [activation, inhibition] ILF3, PRKRA.
- FANCE is acted on by [activation, same complex, shared input] ATR, ATRIP, CENPS, EIF2AK2, FAAP24, FANCM, RPA1, RPA2.
- FANCE is acted on by [activation] BARD1, BRCA1, CHEK1, HUS1, RAD1, RAD17, RAD9A, RFC2, RFC3, RFC4, RFC5, TOPBP1.
- FANCE is functionally linked, without direction, to [catalysis, inhibition] USP1, WDR48.
- FANCE is functionally linked, without direction, to [same complex, shared input] BLM, CENPX, DCLRE1A, EME1, ERCC1, ERCC4, FAAP100, FAAP20, FAN1, FANCA, FANCB, FANCC, FANCF, FANCG, FANCL, MUS81, POLN, RMI1, RPA3, SLX1A, SLX4, TOP3A, UBE2T.
- FANCE is functionally linked, without direction, to [same complex] HES1, HSPA1B, HSPA8.
- FANCE is functionally linked, without direction, to [same reaction] ADAR, DNAJC3, DUS2, NCK1, NPM1, SPHK1, STAT1, STAT3, TARBP2.